MNXR100700: Hydroxypyruvate decarboxylase

Reaction: CO2 + glycolaldehyde = H(+) + 3-hydroxypyruvate
Mass and charge balanced.
EC numbers: 4.1.1.40 (hydroxypyruvate decarboxylase)

The same reaction in each source database:
- BiGG HPYRDC (Hydroxypyruvate decarboxylase): CO2 CO2 + Glycolaldehyde = H+ + Hydroxypyruvate
- BiGG HPYRDCm (Hydroxypyruvate decarboxylase, mitochondria): CO2 CO2 + Glycolaldehyde = H+ + Hydroxypyruvate
- KEGG R01393 (hydroxypyruvate carboxy-lyase (glycolaldehyde-forming)): Hydroxypyruvate <=> Glycolaldehyde + CO2
- MetaCyc HYDROXYPYRUVATE-DECARBOXYLASE-RXN: 3-hydroxypyruvate + H+ => glycolaldehyde + CO2
- Rhea 20561: 3-hydroxypyruvate + H(+) = glycolaldehyde + CO2
- ModelSEED rxn01014 (hydroxypyruvate carboxy-lyase (glycolaldehyde-forming); Hydroxypyruvate carboxy-lyase; R01393; hydroxypyruvate carboxy-lyase; hydroxypyruvate decarboxylase): H+ + Hydroxypyruvate = CO2 + Glycolaldehyde
- VMH GCALDL: Carbon dioxide + glycolaldehyde => h + 3-hydroxypyruvate
- VMH HPYRDC: h + 3-hydroxypyruvate => Carbon dioxide + glycolaldehyde
- VMH HPYRDCm: h + 3-hydroxypyruvate => Carbon dioxide + glycolaldehyde
